MNXR162670: Modeling: sink reaction (amylose c)

Reaction: Amylose [side 1] = Amylose [side 2]
Mass and charge balanced. Transport between compartments.
Compounds:
- Amylose (MNXM1092566; biggM:amylose)

The same reaction in each source database:
- BiGG SK_amylose_c (Modeling: sink reaction (amylose c)): Amylose [model boundary] = Amylose [cytosol]
